MNXR164909: phospholipase A2

Reaction: N-(5Z,8Z,11Z,14Z-eicosatetraenoyl)-sn-glycero-3-phosphoethanolamine + a fatty acid = an N-arachidonoyl-1-lysophosphatidylethanolamine + H2O
Not balanced or not checked.
EC numbers: 3.1.1.4 (phospholipase A2)

The same reaction in each source database:
- MetaCyc RXN-20561: an N-arachidonoyl-1-lysophosphatidylethanolamine + H2O => sn-glycero-3-phospho-N-(arachidonoyl)ethanolamine + a fatty acid + H+
